MNXR190317: 1-hydroxycarotenoid 3,4-desaturase

Reaction: AH2 (MNXM1105763) + (3E)-3,4-didehydrorhodopin (MNXM3123) = rhodopin (MNXM1338) + A (MNXM35)
Not balanced or not checked.
EC numbers: 1.3.99.27 (1-hydroxycarotenoid 3,4-desaturase)

The same reaction in each source database:
- Rhea 30919: rhodopin + A = (3E)-3,4-didehydrorhodopin + AH2
